# hsa-miR-5693

Organism: Homo sapiens
Source: miRTarBase
Content: experimentally tested microRNA to target interactions; genes are those of the organism named

Weak evidence from HITS-CLIP, PMID 19536157 (6):
PSMC2 ZNF394 CCDC59 SLC7A14 ESCO1 MED7

Weak evidence from HITS-CLIP, PMID 21572407 (4):
GPR155, RNF216, RRP36, ANKRD36

Weak evidence from HITS-CLIP, PMID 22927820 (1):
- ACOT9 (acyl-CoA thioesterase 9)

Weak evidence from HITS-CLIP, PMID 23313552 (6):
- SLC26A2 (solute carrier family 26 member 2)
- GNE (glucosamine (UDP-N-acetyl)-2-epimerase/N-acetylmannosamine kinase)
- FUT2 (fucosyltransferase 2 (H blood group))
- H2BC11 (H2B clustered histone 11)
- DBR1 (debranching RNA lariats 1)
- RPS24 (ribosomal protein S24)

Weak evidence from HITS-CLIP, PMID 23706177 (1):
SAR1A

Weak evidence from HITS-CLIP, PMID 23824327 (175):
IER5, ARHGEF5, SIK2, OXA1L, MEAF6, PLEKHM3, C17orf75, GRK4, VEZT, KCNE4, TNFSF15, TDRD1, CRIPT, AKR7L, RDH10, ITGB3, IFT54, POLR3D, FOXK1, ATP5F1A, YTHDC1, WWC1, HYPK, ZNF106, ZNF708,
WDR55, EXOSC2, MRI1, LIN52, ZNF281, RAP2B, MAPKAPK5, UGGT1, MSANTD4, SLC16A10, ARIH2OS, ZSCAN29, PROSER2, SYNRG, MPLKIP, MAPK1, ZNF621, SH3BP2, TSHZ2, SCO1, COMMD9, MYCBP, CNDP1, ORAI2, NECAB3,
ARSK, STIL, GREB1, TECPR1, TAS2R5, YME1L1, CEP89, INO80, SLC1A5, SF3B3, ZYG11B, RNF222, SBNO1, SSR1, CLK4, TLCD4, TMEM40, SYNPO2L, RILPL1, AVL9, XPNPEP3, PEX26, TMEM168, KCMF1, TMEM192,
LAT2, APTX, QPRT, PLXDC2, APOBEC3F, POLR1B, RBBP4, GSTM3, PRRG4, MOB3A, GNB4, BAMBI, HECTD3, STXBP2, S1PR2, SPINDOC, DCAF7, EMC2, GATA6, ST3GAL2, MCM9, PGBD5, SMG1, NKPD1, ZNF573,
NCBP3, CYP20A1, R3HDM2, CDKAL1, ACAA2, TIAL1, UEVLD, DFFA, MAP4K2, CCS, RBMS2, CLEC7A, DNAJC3, TXNDC16, NOL9, GPAT4, ZMAT2, MTO1, SLC25A33, ELP2, TMEM120B, YWHAZ, TCF23, SPIB, KAT7,
MTAP, OSBPL2, PEX2, SLC60A2, OR7D2, HACD4, LRAT, BROX, IMP4, RBL1, ANGEL2, SEMA3E, EMP2, DNPEP, ZNF8, DARS1, ZNF730, TIMM29, ZNF581, VSIG1, CEP57L1, XKR4, TRPM6, ALG1, GLYAT,
RNF19B, POPDC2, MRPL17, NUP43, PRICKLE1, CPSF2, JPH2, ERGIC1, OLA1, KRABD2, AGAP9, KIF18B, RNF24, RSPH3, MAVS, HS3ST1, RAB10, FAM241A, ESF1, SPRING1, RGS9BP, RNF170, A2ML1, GK5, IBA57

Weak evidence from HITS-CLIP, PMID 24906430 (14):
- KCNQ5 (potassium voltage-gated channel subfamily Q member 5)
- POM121L7P (POM121 transmembrane nucleoporin like 7 pseudogene)
- CRISPLD2 (cysteine rich secretory protein LCCL domain containing 2)
- BTN3A2 (butyrophilin subfamily 3 member A2)
- HEBP2 (heme binding protein 2)
- ANG (angiogenin)
- UBN2 (ubinuclein 2)
- IDS (iduronate 2-sulfatase)
- PHLDA3 (pleckstrin homology like domain family A member 3)
- RHBDL2 (rhomboid like 2)
- ZFP14 (ZFP14 zinc finger protein)
- SNX22 (sorting nexin 22)
- ABL2 (ABL proto-oncogene 2, non-receptor tyrosine kinase)
- LIMS1 (LIM zinc finger domain containing 1)

Weak evidence from HITS-CLIP, PMID 27418678 (8):
FPR1, TSPAN31, FAM9B, MIEF1, ZC3H15, UBE2G2, HSPA4L, WIPF2

Weak evidence from HITS-CLIP, PMID 28735896 (2):
PAOX PFAS

Weak evidence from PAR-CLIP, PMID 20371350 (7):
- BTF3L4 (basic transcription factor 3 like 4)
- DLX2 (distal-less homeobox 2)
- EIF4EBP1 (eukaryotic translation initiation factor 4E binding protein 1)
- ERI2 (ERI1 exoribonuclease family member 2)
- NCMAP (non-compact myelin associated protein)
- PKNOX1 (PBX/knotted 1 homeobox 1)
- SEC23B (SEC23 homolog B, COPII component)

Weak evidence from PAR-CLIP, PMID 21572407 (4):
- FYTTD1 (forty-two-three domain containing 1)
- H2BC21 (H2B clustered histone 21)
- PPIC (peptidylprolyl isomerase C)
- ZNF410 (zinc finger protein 410)

Weak evidence from PAR-CLIP, PMID 22012620 (9):
ABCF1, DDAH1, FADS6, FBXO27, MCAM, PARVB, PLEKHB2, RRAGD, SLC8A1

Weak evidence from PAR-CLIP, PMID 22100165 (3):
BDP1, H2BC8, MACIR

Weak evidence from PAR-CLIP, PMID 22291592 (1):
PRMT3

Weak evidence from PAR-CLIP, PMID 23446348 (32):
H1-4, H3C1, H2AC12, H3C12, H3C10, H2BC1, LEAP2, H3C2, H3C4, H1-2, ZNF321P, H2AC14, H2AC7, H2BC17, H2BC6, H2AC13, H2BC26, H3C7, TOMM70, GTF2F1, IP6K1, H2AC18, H3C3, H1-5, UBBP4,
H2BC13, H2AC19, H2BC3, H2AC1, H2AC8, TNPO3, H2BC9

Weak evidence from PAR-CLIP, PMID 23592263 (33):
- ANKHD1-EIF4EBP3 (ANKHD1-EIF4EBP3 readthrough)
- AP1S1 (adaptor related protein complex 1 subunit sigma 1)
- ATL3 (atlastin GTPase 3)
- C19orf47 (chromosome 19 open reading frame 47)
- CDC25A (cell division cycle 25A)
- DYNLL2 (dynein light chain LC8-type 2)
- EIF4EBP3 (eukaryotic translation initiation factor 4E binding protein 3)
- FHL2 (four and a half LIM domains 2)
- H3C14 (H3 clustered histone 14)
- H3C15 (H3 clustered histone 15)
- HNRNPA1 (heterogeneous nuclear ribonucleoprotein A1)
- LDOC1 (LDOC1 regulator of NFKB signaling)
- LNPK (lunapark, ER junction formation factor)
- LYPLAL1 (lysophospholipase like 1)
- MAZ (MYC associated zinc finger protein)
- NAA50 (N-alpha-acetyltransferase 50, NatE catalytic subunit)
- NDUFA2 (NADH:ubiquinone oxidoreductase subunit A2)
- NEUROD2 (neuronal differentiation 2)
- NRG4 (neuregulin 4)
- NUFIP2 (nuclear FMR1 interacting protein 2)
- OSBPL10 (oxysterol binding protein like 10)
- PIGO (phosphatidylinositol glycan anchor biosynthesis class O)
- RAP1GDS1 (Rap1 GTPase-GDP dissociation stimulator 1)
- SH3TC2 (SH3 domain and tetratricopeptide repeats 2)
- SHISA6 (shisa family member 6)
- SLC7A1 (solute carrier family 7 member 1)
- SLC7A5 (solute carrier family 7 member 5)
- SUMO1 (small ubiquitin like modifier 1)
- TFDP2 (transcription factor Dp-2)
- TP53 (tumor protein p53)
- TRUB2 (TruB pseudouridine synthase family member 2)
- TSR1 (TSR1 ribosome maturation factor)
- YWHAE (tyrosine 3-monooxygenase/tryptophan 5-monooxygenase activation protein epsilon)

Weak evidence from PAR-CLIP, PMID 24398324 (5):
AP3B2, CLDN12, ZNF485, EVI5, UTP4

Weak evidence from PAR-CLIP, PMID 26701625 (18):
ADRM1, CDCP1, NFE2L1, ECE1, PEA15, PXN, HOXB6, GLG1, BICDL1, SHANK3, MAP4, POLR2E, CLDN4, YARS1, SLC16A3, ZBTB7A, HDGF, NR1H2

Weak evidence from PAR-CLIP, PMID 27292025 (29):
AK3 ALOX5AP AS3MT BORCS7 CISD2 DCAF16 DOCK11 EMC3 FLCN GPSM2 HEATR5A ISCU KLHL7 LYN MRPS23 NDUFS1 NUDT3 PGCKA1 PIK3R2 PUS10 RACGAP1 SACK1F SEC14L4 SPTLC2 TUBD1
UROS ZNF226 ZNF34 ZNF713
